MNXR183158: reaction in the MetaNetX namespace

Reaction: 10 malonyl-CoA + ACP = 10 CO2 + 3,5,7,9,11,13,15,17,19-Nonaoxo-eicosanoyl-[acp] + 10 CoA
Not balanced or not checked.
Compounds:
- malonyl-CoA (MNXM1106093; chebi:57384), C24H33N7O19P3S, charge -5, SMILES CC(C)(COP(=O)([O-])OP(=O)([O-])OC[C@H]1O[C@@H](N2C=NC3=C2N=CN=C3N)[C@H](O)[C@@H]1OP(=O)([O-])[O-])[C@@H](O)C(=O)NCCC(=O)NCCSC(=O)CC(=O)[O-]
- ACP (MNXM740696; seedM:cpd11493)
- CO2 (MNXM13; chebi:16526), CO2, charge 0, SMILES O=C=O
- 3,5,7,9,11,13,15,17,19-Nonaoxo-eicosanoyl-[acp] (MNXM29237; chebi:31095), C20H21O10S*, charge 0, SMILES [*]SC(=O)CC(=O)CC(=O)CC(=O)CC(=O)CC(=O)CC(=O)CC(=O)CC(=O)CC(C)=O
- CoA (MNXM727276; chebi:57287), C21H32N7O16P3S, charge -4, SMILES CC(C)(COP(=O)([O-])OP(=O)([O-])OC[C@H]1O[C@@H](N2C=NC3=C2N=CN=C3N)[C@H](O)[C@@H]1OP(=O)([O-])[O-])[C@@H](O)C(=O)NCCC(=O)NCCS

The same reaction in each source database:
- ModelSEED rxn39743: 10 Malonyl-CoA + ACP = 10 CoA + 10 CO2 + 3,5,7,9,11,13,15,17,19-Nonaoxo-eicosanoyl-[acp]
